MNXR207061: reaction in the MetaNetX namespace

Reaction: T antigen (core 1) (MNXM1563875) [side 1] = T antigen (core 1) (MNXM1563875) [side 2]
Mass and charge balanced. Transport between compartments.
Compounds:
- T antigen (core 1) (MNXM1563875; vmhM:T_antigen), C14H24NO10*, charge 0, SMILES [*][C@H]1O[C@H](CO)[C@H](O)[C@H](O[C@@H]2O[C@H](CO)[C@H](O)[C@H](O)[C@H]2O)[C@H]1NC(C)=O

The same reaction in each source database:
- VMH T_ANTIGENtex: T antigen (core 1) [extracellular] => T antigen (core 1) [periplasm]
